Automatic matches of the figure's words to Homo sapiens gene names (unchecked): LRP6, LRP5, FZD7, DKK1, HUWE1, WWOX, DACT1, TMEM88, GSK3B, APC, CDX2, CTNNB1, TNIK

Caption: Schematic diagram depicting the proposed WNT pathway antagonists, inhibitors and modulators. The WNT receptor and its downstream targets are considered as promising therapeutic targets for the treatment of mucinous ovarian cancer. Arrows indicate modulators. LRP5/6, lipoprotein receptor-related protein 5/6; Fzd, Frizzled; sFzd7, soluble Fzd7 peptide; RNF43, ring finger protein 43; DKK, Dickkopf1; DVL, Dishevelled; TMEM88, transmembrane protein 88; HUWE1, HECT, UBA and WWE domain-containing 1; WWOX, WW domain-containing oxidoreductase; DACT1, dishevelled-binding antagonist of β-catenin; GSK3β, glycogen synthase kinase 3β; DIF, differentiation-inducing factor; CK1, casein kinase 1; APC, adenomatous polyposis coli; CDX2, caudal type homeobox 2; TCF, T-cell factor; TNIK, Traf2 and Nck-interacting protein kinase.
Paper: Potential signaling pathways as therapeutic targets for overcoming chemoresistance in mucinous ovarian cancer. Emiko Niiro, et al. Biomed Rep. 2018 Mar;8(3):215-223. PMC5854933, F1
Pathway figure: WNT pathway
